Pathway figure: Lithium orotate: A superior option for lithium therapy?
Paper: Lithium orotate: A superior option for lithium therapy?. Anthony G. Pacholko, et al. Brain Behav. 2021 Aug;11(8):e2262. PMC8413749, F3

Caption: Proposed mechanisms underlying the efficacy of orotic acid as a mineral carrier. (a) Mineral orotates may display limited dissociation in biological solutions, allowing them to exist in sera as non‐dissociated, electrically neutral compounds. (b) It has been suggested that LiOr preferentially dissociates in the intracellular compartment, perhaps through mechanisms involving the uptake of orotic acid into the de novo pyrimidine synthesis pathway. (c) Given its structural similarity to non‐charged pyrimidines, LiOr may be able to make use of nucleotide transporters for passage across cell membranes, as is observed for non‐charged pyrimidines such as fluorouracil
